Organism: Homo sapiens
Source: CollecTRI2
Regulator class: other regulator or complex
Content: signed links from curated resources and from text mining of abstracts (ExTRI2); counts in brackets are statements of an increase or a decrease

Activated targets (1):
- CCL2 (C-C motif chemokine ligand 2): GOA

Regulator: CD74 (CD74 molecule)
